Regulated operon: tgl
Organism: Bacillus subtilis 168
Source: DBTBS 4.1

Genes
Genes Synonyms Direction Genome position Function COG ID
tgl yugV + 3212591..3213328

 

Operon evidence: Genome analysis; upstream and downstream genes are on the opposite strand
Reference: Oudega B, et al. (1997), Kobayashi K, et al. (1998), Genbank Z93935

Promoters

Binding factor Regulation Location Absolute position Binding seq.(cis-element) Experimental evidence
SigK Promoter -35:+24 3212535..3212593 TAACTTTCATTGCCCAAGCTCTTTGCATATCTTATAAAAAACAAGGGGGGCTAAACATG Kobayashi K, et al. (1998): HM
Eichenberger P, et al. (2004): Race-PCR

Terminator

Terminator sequence Absolute position Position from stop codon Free energy [kcal/mol] Downstream of
CATCGTCCGCTAAAAAGCCCCATCGCCTATTTTCCGGACGATGGGGTTTCAAATGCCTTTCG
                >>>>>>>>>>>        <<<<<<<<<<<<
3213332..3213362
4..34
-20.6
tgl
